CKS1B: innate immunity interactions
Curated in InnateDB. Organism: Homo sapiens.

- CDKN1B and CKS1B physically associate with PIN1 (physical association). anti tag coimmunoprecipitation, epithelial cell, embryonic kidney cell line, PMID 19584057